Protein: GHRL (ghrelin and obestatin prepropeptide)
Species: Homo sapiens
Database: PhosphoSitePlus regulatory sites
Protein type: Apoptosis; Cell cycle regulation; Cell development/differentiation; Secreted; Secreted, signal peptide
UniProt: Q9UBU3

Modified sites with a known effect (1):
- S41 phosphorylation: RVQQRKEsKKPPAKL | domain Motilin_ghrelin | function: intracellular localization; protein conformation | note: disrupts ghrelin structure and its binding to membranes | PMID 18343535
